Organism: Bradyrhizobium sp. (strain BTAi1 / ATCC BAA-1182)

Member: D-alanine--D-alanine ligase, gene ddl (BBta_5374), UniProt A5EMF5, EC 6.3.2.4
  2 D-alanine + ATP = D-alanyl-D-alanine + ADP + phosphate + H(+) [RHEA:11224]
  Cofactors: Mg(2+), Mn(2+)
  Location: Cytoplasm
  Evidence for the pathway: by sequence model
Member: Phospho-N-acetylmuramoyl-pentapeptide-transferase, gene mraY (BBta_6177), UniProt A5EPK7, EC 2.7.8.13
  UDP-N-acetyl-alpha-D-muramoyl-L-alanyl-gamma-D-glutamyl-meso-2,6-diaminopimeloyl-D-alanyl-D-alanine + di-trans,octa-cis-undecaprenyl phosphate = di-trans,octa-cis-undecaprenyl diphospho-N-acetyl-alpha-D-muramoyl-L-alanyl-D-glutamyl-meso-2,6-diaminopimeloyl-D-alanyl-D-alanine + UMP [RHEA:28386]
  Cofactors: Mg(2+)
  Location: Cell inner membrane; Multi-pass membrane protein
  Evidence for the pathway: by sequence model
Member: UDP-N-acetylenolpyruvoylglucosamine reductase, gene murB (BBta_6170), UniProt A5EPK0, EC 1.3.1.98
  UDP-N-acetyl-alpha-D-muramate + NADP(+) = UDP-N-acetyl-3-O-(1-carboxyvinyl)-alpha-D-glucosamine + NADPH + H(+) [RHEA:12248]
  Cofactors: FAD
  Location: Cytoplasm
  Function: Cell wall formation.
  Evidence for the pathway: by sequence model
Member: UDP-N-acetylmuramate--L-alanine ligase, gene murC (BBta_6171), UniProt A5EPK1, EC 6.3.2.8
  UDP-N-acetyl-alpha-D-muramate + L-alanine + ATP = UDP-N-acetyl-alpha-D-muramoyl-L-alanine + ADP + phosphate + H(+) [RHEA:23372]
  Location: Cytoplasm
  Function: Cell wall formation.
  Evidence for the pathway: by sequence model
Member: UDP-N-acetylglucosamine--N-acetylmuramyl-(pentapeptide) pyrophosphoryl-undecaprenol N-acetylglucosamine transferase, gene murG (BBta_6174), UniProt A5EPK4, EC 2.4.1.227
  di-trans,octa-cis-undecaprenyl diphospho-N-acetyl-alpha-D-muramoyl-L-alanyl-D-glutamyl-meso-2,6-diaminopimeloyl-D-alanyl-D-alanine + UDP-N-acetyl-alpha-D-glucosamine = di-trans,octa-cis-undecaprenyl diphospho-[N-acetyl-alpha-D-glucosaminyl-(1->4)]-N-acetyl-alpha-D-muramoyl-L-alanyl-D-glutamyl-meso-2,6-diaminopimeloyl-D-alanyl-D-alanine + UDP + H(+) [RHEA:31227]
  Location: Cell inner membrane; Peripheral membrane protein; Cytoplasmic side
  Evidence for the pathway: by sequence model

Pathway: peptidoglycan biosynthesis (cell wall biogenesis) in Bradyrhizobium sp. (strain BTAi1 / ATCC BAA-1182).
